Drug: Dihydroergotoxine
KEGG drug D07839
Also called: Co-Dergocrin (TN)

Properties:
Formula: C28H34N5O5R

Efficacy:
Vasodilator

Metabolism:
Enzyme: CYP3A4

Class:
Neuropsychiatric agent
DG01964  Ergot alkaloid
DG01963  Vasodilator, ergot alkaloid
Metabolizing enzyme substrate
DG01633  CYP3A/CYP3A4 substrate
DG02913  CYP3A4 substrate

Classification:
Drug groups > Neuropsychiatric agent > DG01964  Ergot alkaloid > DG01963  Vasodilator, ergot alkaloid > DG01977  Dihydroergotoxine
Drug groups > Metabolizing enzyme substrate > DG01633  CYP3A/CYP3A4 substrate > DG02913  CYP3A4 substrate > DG01977  Dihydroergotoxine
Drug metabolizing enzymes and transporters [br08309.html] > Drug metabolizing enzymes

Comment:
Mixture of Dihydroergocornine (R = -CH(CH3)2), Dihydroergocristine (R = -CH2C6H5), Dihydro-alpha-ergocryptine (R = -CH2CH(CH3)2), Dihydro-beta-ergocryptine (R = -CH(CH3)CH2CH3) (3:3:2:1)
Ergot alkaloid derivative
Drug acting on the central nervous system
Chemical structure group: DG01977

Cross-references:
CAS: 11032-41-0
PubChem: 96024536
J-GLOBAL: J955E
